HORMAD2 (Homo sapiens): relations recorded in Comparative Toxicogenomics Database

HORMAD2 is affected by N(alpha)-methyl-L-tryptophan [PMID 31054353]; benzo[a]pyrene [PMID 27901495, 32234424].